Pathway: phosphatidylethanolamine biosynthesis
Organism: Bacillus mycoides (strain KBAB4) (Bacillus weihenstephanensis)

Class: Phospholipid metabolism

Sub-pathway: phosphatidylethanolamine from CDP-diacylglycerol
Step 2 of 2: Phosphatidylserine decarboxylase proenzyme, gene psd (BcerKBAB4_4189), UniProt A9VHW5, EC 4.1.1.65
  a 1,2-diacyl-sn-glycero-3-phospho-L-serine + H(+) = a 1,2-diacyl-sn-glycero-3-phosphoethanolamine + CO2 [RHEA:20828]
  Cofactors: pyruvate
  Location: Cell membrane; Peripheral membrane protein
  Evidence for the pathway: by sequence model
